RHEA:52640: (2R)-2-O-[alpha-D-glucopyranosyl-(1->6)-alpha-D-glucopyranosyl-(1->2)]-glycerate + octanoyl-CoA = (2R)-2-O-[6-O-octanoyl-alpha-D-glucopyranosyl-(1->6)-alpha-D-glucopyranosyl-(1->2)]-glycerate + CoA

Left side:
- (2R)-2-O-[alpha-D-glucopyranosyl-(1->6)-alpha-D-glucopyranosyl-(1->2)]-glycerate [2-O-[α-D-glucosyl-(1→6)-α-D-glucosyl]-D-glycerate]: CHEBI:136742; formula C15H25O14, charge -1; SMILES O=C([O-])[C@@H](CO)O[C@H]1O[C@H](CO[C@H]2O[C@H](CO)[C@@H](O)[C@H](O)[C@H]2O)[C@@H](O)[C@H](O)[C@H]1O
- octanoyl-CoA [octanoyl-CoA(4−)]: CHEBI:57386; formula C29H46N7O17P3S, charge -4; SMILES CCCCCCCC(=O)SCCNC(=O)CCNC(=O)[C@H](O)C(C)(C)COP(=O)([O-])OP(=O)([O-])OC[C@H]1O[C@@H](n2cnc3c(N)ncnc32)[C@H](O)[C@@H]1OP(=O)([O-])[O-]
Right side:
- (2R)-2-O-[6-O-octanoyl-alpha-D-glucopyranosyl-(1->6)-alpha-D-glucopyranosyl-(1->2)]-glycerate [2-O-[6-O-octanoyl-α-D-glucosyl-(1→6)-α-D-glucosyl]-D-glycerate]: CHEBI:136743; formula C23H39O15, charge -1; SMILES CCCCCCCC(=O)OC[C@H]1O[C@H](OC[C@H]2O[C@H](O[C@H](CO)C(=O)[O-])[C@H](O)[C@@H](O)[C@@H]2O)[C@H](O)[C@@H](O)[C@@H]1O
- CoA [coenzyme A(4−)]: CHEBI:57287; formula C21H32N7O16P3S, charge -4; SMILES CC(C)(COP(=O)([O-])OP(=O)([O-])OC[C@H]1O[C@@H](n2cnc3c(N)ncnc32)[C@H](O)[C@@H]1OP(=O)([O-])[O-])[C@@H](O)C(=O)NCCC(=O)NCCS
Reaction SMILES (left to right): O=C([O-])[C@@H](CO)O[C@H]1O[C@H](CO[C@H]2O[C@H](CO)[C@@H](O)[C@H](O)[C@H]2O)[C@@H](O)[C@H](O)[C@H]1O.CCCCCCCC(=O)SCCNC(=O)CCNC(=O)[C@H](O)C(C)(C)COP(=O)([O-])OP(=O)([O-])OC[C@H]1O[C@@H](N2C=NC3=C2N=CN=C3N)[C@H](O)[C@@H]1OP(=O)([O-])[O-]>>CCCCCCCC(=O)OC[C@H]1O[C@H](OC[C@H]2O[C@H](O[C@H](CO)C(=O)[O-])[C@H](O)[C@@H](O)[C@@H]2O)[C@H](O)[C@@H](O)[C@@H]1O.CC(C)(COP(=O)([O-])OP(=O)([O-])OC[C@H]1O[C@@H](N2C=NC3=C2N=CN=C3N)[C@H](O)[C@@H]1OP(=O)([O-])[O-])[C@@H](O)C(=O)NCCC(=O)NCCS
Status: approved, chemically balanced.

Literature: PMID:26324178
